Organism: Homo sapiens
Source: TopDB, topology

Members (808):
ACE, ACE2, ACP2, ACP3, ACVR1, ACVR1B, ACVR2A, ACVR2B, ACVRL1, ADAM15, ADAM17, ADAM22, ADAM33, ADAM8, ADAM9, ADCYAP1R1, ADGRB2, ADGRD1, ADGRE2, ADGRE5, ADGRF1, ADGRF5, ADGRG1, ADGRG3, ADGRG4, ADGRG5, ADGRG6, ADGRL2, ADGRL3, ADGRL4, AGER, AGT, ALCAM, ALK, ANTXR1, ANTXR2, APLP1, APLP2, APOL1, APP, AREG, ARSD, ARSL, ASTN2, ATP6AP1, ATP6AP2, ATRAID, AXL, B3GAT2, BACE1
BCAM, BMPR1A, BMPR2, BOC, BSG, BTC, BTLA, BTN1A1, BTN2A1, BTN3A1, BTN3A2, BTN3A3, C11orf24, C8A, C8B, C9, CA12, CA14, CA4, CA9, CACHD1, CACNA2D1, CADM1, CADM3, CALCR, CALCRL, CANX, CASR, CCR7, CD101, CD163, CD163L1, CD164, CD180, CD19, CD1A, CD1B, CD1C, CD1D, CD1E, CD2, CD22, CD24, CD244, CD27, CD274, CD276, CD28, CD300A, CD300LB
CD300LF, CD302, CD320, CD33, CD3D, CD3E, CD3G, CD40, CD44, CD46, CD48, CD5, CD55, CD59, CD6, CD68, CD7, CD79A, CD79B, CD80, CD83, CD84, CD86, CD8A, CD93, CD99, CD99L2, CDCP1, CDH1, CDH2, CDH23, CDH3, CDH5, CDH6, CDHR2, CDHR3, CDHR5, CDON, CEACAM1, CEACAM3, CEACAM5, CEACAM6, CELSR1, CHL1, CHRNA1, CHRNA2, CHRNA3, CHRNA4, CHRNA7, CHRNA9
CHRNB2, CHRNB3, CHRNB4, CLCA2, CLCA4, CLSTN1, CLSTN3, CNNM3, CNNM4, CNTFR, CNTN1, CNTN3, COL14A1, CPD, CPM, CR1, CR2, CRB1, CRB2, CRHR1, CRLF2, CRTAM, CSF1, CSF1R, CSF2RA, CSF2RB, CSF3R, CSMD1, CSPG4, CSPG5, CTLA4, CTNS, CXADR, DAG1, DCBLD1, DCT, DDOST, DDR1, DDR2, DLK1, DLL1, DLL4, DNAJC1, DNER, DPEP1, DPEP2, DSC1, DSC2, DSCAML1, DSE
DSG1, DSG2, DSG3, DUOX1, ECM1, EDNRA, EDNRB, EFNA1, EFNA5, EFNB1, EFNB2, EFNB3, EGF, EGFR, EIF2AK3, EMB, EMC1, ENG, ENPP4, ENTPD5, EPCAM, EPDR1, EPGN, EPHA1, EPHA2, EPHA3, EPHA4, EPHA7, EPHA8, EPHB1, EPHB2, EPHB3, EPHB4, EPHB6, EPOR, ERBB2, ERBB3, ERBB4, EREG, ERMAP, ERN1, ESAM, F11R, F2R, F2RL1, F2RL3, F3, FAM171A2, FAS, FAT1
FAT2, FAT3, FCAR, FCER1A, FCGR1A, FCGR2A, FCGR2B, FCGR2C, FCGR3A, FCGR3B, FCGRT, FGFR1, FGFR2, FGFR3, FGFR4, FLRT2, FLRT3, FLT1, FLT3, FLT3LG, FLT4, FNDC5, FOLR1, FOLR2, FRAS1, FREM2, FSHR, FURIN, FXYD1, FXYD5, FXYD6, FZD10, FZD2, FZD3, FZD4, FZD5, FZD6, FZD7, FZD8, GABBR1, GABBR2, GABRA1, GABRA4, GABRA5, GABRB2, GABRB3, GABRD, GABRG2, GABRP, GABRR1
GCGR, GFRA1, GFRA3, GFRAL, GHR, GHRHR, GIPR, GJC3, GLG1, GLIPR1, GLMP, GLP1R, GLRA1, GLRA2, GLRA3, GLRB, GP1BA, GP1BB, GP2, GP5, GP6, GP9, GPA33, GPC1, GPC2, GPC3, GPIHBP1, GPNMB, GPR180, GPRC6A, GRIA1, GRIA2, GRIA3, GRID2, GRIK2, GRIK5, GRIN1, GRIN2A, GRIN2B, GRIN2C, GRIN2D, GRM2, GRM3, GRM4, GRM5, GRM7, GUCY2C, GYPA, GYPB, HAVCR1
HAVCR2, HBEGF, HEG1, HEPACAM, HFE, HJV, HLA-A, HLA-B, HLA-C, HLA-DMA, HLA-DMB, HLA-DOA, HLA-DOB, HLA-DPA1, HLA-DPB1, HLA-DQA1, HLA-DQB1, HLA-DRA, HLA-DRB3, HLA-DRB4, HLA-DRB5, HLA-E, HLA-F, HLA-G, HLA-H, HTR3A, HTR3B, ICAM1, ICAM2, ICAM3, ICAM4, ICAM5, ICOS, ICOSLG, IFI27L1, IFNAR1, IFNAR2, IFNGR1, IFNGR2, IFNLR1, IGDCC4, IGF1R, IGF2R, IGSF3, IGSF8, IL10RA, IL10RB, IL11RA, IL12RB1, IL13RA1
IL13RA2, IL15RA, IL17RA, IL17RB, IL17RC, IL18R1, IL18RAP, IL1R1, IL1R2, IL1RAP, IL1RAPL1, IL1RL1, IL1RL2, IL20RA, IL20RB, IL21R, IL22RA1, IL23R, IL27RA, IL2RA, IL2RB, IL2RG, IL3RA, IL4R, IL5RA, IL6R, IL6ST, IL7R, ILDR1, INSR, INSRR, ITFG1, ITGA1, ITGA11, ITGA2, ITGA2B, ITGA3, ITGA4, ITGA5, ITGA6, ITGA7, ITGA9, ITGAL, ITGAM, ITGAV, ITGAX, ITGB1, ITGB2, ITGB3, ITGB4
ITGB5, ITGB6, ITGB7, ITGB8, IZUMO1, JAG1, JAG2, JAM2, JAM3, KCNK10, KCNK9, KDR, KIR2DL1, KIR2DL2, KIR2DL3, KIR2DS2, KIR2DS4, KIR2DS5, KIR3DL1, KIR3DL2, KIRREL1, KIT, KITLG, KL, KREMEN1, L1CAM, LAG3, LAIR1, LAMP1, LAMP2, LAMP3, LDLR, LDLRAD3, LEPR, LGR4, LGR5, LHCGR, LIFR, LILRA2, LILRA5, LILRB1, LILRB2, LILRB4, LILRB5, LINGO1, LMAN1, LMAN2, LMAN2L, LRFN2, LRFN5
LRIG1, LRIG3, LRP1, LRP4, LRP8, LRRC26, LRRC32, LRRC4, LRRC4C, LRRTM2, LSAMP, LTBR, LTK, LY6G6F, LY75, LY9, LYPD3, LYVE1, M6PR, MADCAM1, MAG, MAGT1, MCAM, MEGF8, MEP1A, MEP1B, MET, MGAT2, MIA3, MICA, MICB, MLEC, MMP14, MPIG6B, MPL, MPZ, MPZL1, MPZL2, MR1, MRC1, MRC2, MST1R, MUC1, MUC4, MXRA8, NCAM1, NCAM2, NCLN, NCR1, NCR3
NCR3LG1, NCSTN, NECTIN1, NECTIN2, NECTIN4, NEGR1, NEO1, NFASC, NGFR, NLGN1, NLGN2, NLGN4X, NOTCH1, NOTCH2, NOTCH3, NOTCH4, NPC1, NPC1L1, NPHS1, NPR3, NPTN, NRCAM, NRP1, NRP2, NRROS, NT5E, NTRK1, NTRK2, NTRK3, NUP210, OSMR, OSTM1, OTOA, PARM1, PCDH1, PCDH10, PCDH11X, PCDH15, PCDH17, PCDH18, PCDH19, PCDH8, PCDHA6, PCDHGB3, PDCD1LG2, PDGFRB, PDPN, PDZK1IP1, PECAM1, PIGK
PIGR, PIGT, PIK3IP1, PILRA, PILRB, PKD1, PLA2R1, PLAUR, PLBD2, PLXNA1, PLXNA2, PLXNA4, PLXNB2, PLXNC1, PLXND1, PMEL, PODXL2, PPIB, PRIMA1, PRLR, PRND, PRNP, PROCR, PRSS8, PTGFRN, PTH1R, PTH2R, PTK7, PTPRA, PTPRB, PTPRC, PTPRD, PTPRE, PTPRF, PTPRH, PTPRJ, PTPRK, PTPRM, PTPRN, PTPRN2, PTPRO, PTPRR, PTPRS, PTPRT, PTPRZ1, PTTG1IP, PVR, QSOX1, RAET1G, RAET1L
RAMP1, RAMP2, RAMP3, RECK, RELL1, RET, RNF130, ROBO1, ROBO2, ROBO4, ROR1, ROR2, RPN1, RPN2, RXFP1, RYK, SARAF, SCN1B, SCN3B, SCN4B, SCTR, SDC1, SDC2, SDC4, SDHD, SDK2, SEL1L, SEL1L2, SELE, SELPLG, SEMA4A, SEMA4B, SEMA4D, SEMA5A, SEMA6A, SIDT1, SIDT2, SIGLEC5, SIGLEC7, SIGLEC8, SIRPA, SIRPG, SLAMF1, SLAMF6, SLAMF7, SLC39A14, SLC39A5, SLC39A6, SLC8A1, SLC9A3
SLC9A4, SLC9A6, SLITRK1, SMO, SORL1, SORT1, SPINT1, SPINT2, SPN, SPPL2A, SPPL2B, SPPL2C, SSR1, SSR2, SSR4, STAB1, STAB2, STIM1, STIM2, STS, SUCO, SUSD1, SUSD2, TACSTD2, TAPBP, TAPBPL, TEK, TGFA, TGFBR1, TGFBR2, TGFBR3, TGOLN2, THBD, THY1, TIE1, TIGIT, TIMD4, TLR1, TLR10, TLR2, TLR3, TLR4, TLR6, TLR8, TLR9, TM9SF2, TM9SF3, TMCO3, TMED10, TMED2
TMED4, TMED9, TMEM165, TMEM59, TMEM67, TMEM87A, TMX3, TNFRSF10C, TNFRSF11A, TNFRSF12A, TNFRSF14, TNFRSF18, TNFRSF1A, TNFRSF1B, TNFRSF21, TNFRSF4, TNFRSF8, TNFRSF9, TOR1B, TPBG, TRB, TREM1, TREM2, TREML1, TREML2, TRGV5, TSHR, TUSC3, TXNDC15, TYR, TYRO3, TYROBP, TYRP1, UGT1A1, UGT1A3, UGT1A4, UGT1A8, UGT1A9, UGT2B10, UGT2B15, UGT2B4, UGT2B7, UGT8, UNC5A, UNC5B, UNC5C, VASN, VCAM1, VIPR1, VIPR2
VLDLR, VNN1, VNN2, VSIG4, VSIR, ZACN, ZNRF3, ZP3

Category: Signal